Organism: Homo sapiens
Source: HumanCyc (gene list; steps from MetaCyc)

Reaction steps:
1. a [protein] with an N-terminal L-glutamate => a [protein] with an N-terminal 5-oxo-L-proline + H2O (spontaneous)
2. a [protein] with an N-terminal L-glutamine => a [protein] with an N-terminal 5-oxo-L-proline + ammonium (EC 2.3.2.5; spontaneous)
   enzyme: glutaminyl-peptide cyclotransferase, encoded by QPCT; located in extracellular space
3. a [protein] with an N-terminal 5-oxo-L-proline + H2O => 5-oxo-L-proline + a peptide (EC 3.4.19.3)
   enzyme: pyroglutamyl-peptidase I, encoded by PGPEP1; inhibited by 2-pyrrolidone, N-ethylmaleimide, Ni2+, Cu2+, Zn2+; located in cytosol, cytoplasm
   follows step 1
4. γ-L-glutamyl 5-phosphate => 5-oxo-L-proline + phosphate + H+ (spontaneous)
5. glutathione => L-cysteinylglycine + 5-oxo-L-proline (EC 4.3.2.7)
   enzyme: glutathione-specific γ-glutamylcyclotransferase, encoded by CHAC2; located in cytoplasm
   enzyme: glutathione-specific γ-glutamylcyclotransferase, encoded by CHAC1; located in cytosol, Golgi apparatus, cytoplasm
6. 2 H2O + 5-oxoproline + ATP => ADP + H+ + L-glutamate + phosphate (EC 3.5.2.9)
   enzyme: 5-oxoprolinase, encoded by OPLAH
   enzyme: 5-oxoprolinase (ATP-hydrolysing), gene not recorded
   follows step 4, 3

Genes (5): QPCT, PGPEP1, CHAC2, CHAC1, OPLAH

The pathway described above is: 5-oxo-L-proline metabolism

Identifier: PWY-7942
Synonyms: L-pyroglutamate metabolism
Pathway class: Protein Modification
Expected taxonomic range: Eukaryota; Bacteria; Archaea
